L-arginine biosynthesis in Shewanella woodyi (strain ATCC 51908 / MS32)

Class: Amino-acid biosynthesis

Regulator: Arginine repressor, gene argR (Swoo_1001), UniProt B1KGG6
  Location: Cytoplasm
  Function: Regulates arginine biosynthesis genes.

Sub-pathway: L-arginine from L-ornithine and carbamoyl phosphate
Step 2 of 3: Argininosuccinate synthase, gene argG (Swoo_0332), UniProt B1KND6, EC 6.3.4.5
  L-citrulline + L-aspartate + ATP = 2-(N(omega)-L-arginino)succinate + AMP + diphosphate + H(+) [RHEA:10932]
  Location: Cytoplasm
  Evidence for the pathway: by sequence model
Step 3 of 3: Argininosuccinate lyase, gene argH (Swoo_0333), UniProt B1KP64, EC 4.3.2.1
  2-(N(omega)-L-arginino)succinate = fumarate + L-arginine [RHEA:24020]
  Location: Cytoplasm
  Evidence for the pathway: by sequence model

Sub-pathway: N(2)-acetyl-L-ornithine from L-glutamate
Step 3 of 4: N-acetyl-gamma-glutamyl-phosphate reductase, gene argC (Swoo_0329), UniProt B1KND3, EC 1.2.1.38
  N-acetyl-L-glutamate 5-semialdehyde + phosphate + NADP(+) = N-acetyl-L-glutamyl 5-phosphate + NADPH + H(+) [RHEA:21588]
  Location: Cytoplasm
  Function: Catalyzes the NADPH-dependent reduction of N-acetyl-5-glutamyl phosphate to yield N-acetyl-L-glutamate 5-semialdehyde.
  Evidence for the pathway: by sequence model
